Pathway figure: Accumulation profile of compounds related to the 13-LOX oxylipin pathway
Paper: Metabolic transition in mycorrhizal tomato roots. Javier Rivero, et al. Front Microbiol. 2015;6:598. PMC4477175, F5

Caption: Accumulation profile of compounds related to the 13-LOX oxylipin pathway. Non-mycorrhizal (Nm), F. mosseae (Fm) and R. irregularis (Ri) colonized roots were processed for relative quantification analysis by HPLC–QTOF MS. Concentration of metabolites was determined in all the samples by normalizing the chromatographic area for each compound with the dry weight of the corresponding sample. For those compounds matching two or more identification criteria (exact mass, positive fragmentation spectrum, or chemical standards) names are assigned. Those compounds tentatively identified are assigned by an m/z ratio together with their putative names. Dotted arrows mean multiple metabolic steps, straight arrows mean single steps. Data in the same plot not sharing a common letter differ significantly (p < 0.05) according to the Newman–Keuls test.
